Organism: Pseudomonas putida DOT-T1E
Category: Metabolite Pathway / Signaling

Summary
The regulation of the hutCD operon. The operon is inhibited by hutC (Histidine utilization repressor) and activated by high concentrations of histidine. When histidine concentrations are low, hutC binds to the promoter inhibiting crp from transcribing the operon. When histidine concentrations are high, hutC releases the promoter, allowing crp to bind and transcribe the operon. There are two products of the operon: hutC and hutD (Putative histidine utilization protein HutD). The function of hutD is currently unknown.

Proteins
Transporter

Genes in the diagram
hutC, crp, hutT, hutD

Compounds and other labels in the diagram
L-Histidine; Promoter; terminator

References
PMID 33568055, PMID 22933560, PMID 32341119, PMID 17717196, PMID 32291279

Pathway: Histidine utilization: hutC, hutD (SMP0550218)